Equation: alpha-N-dichloroacetyl-p-aminophenylserinol + AH2 + 2 O2 = chloramphenicol + A + 2 H2O
Left side:
- alpha-N-dichloroacetyl-p-aminophenylserinol [α-N-dichloroacetyl-p-aminophenylserinol]: CHEBI:47325; formula C11H14Cl2N2O3, charge 0; SMILES Nc1ccc([C@@H](O)[C@@H](CO)NC(=O)C(Cl)Cl)cc1
- AH2 [hydrogen donor]: CHEBI:17499; formula H2R, charge 0; SMILES [H]*[H]
- 2 x O2 [dioxygen]: CHEBI:15379; formula O2, charge 0; SMILES O=O
Right side:
- chloramphenicol: CHEBI:17698; formula C11H12Cl2N2O5, charge 0; SMILES O=C(N[C@H](CO)[C@H](O)c1ccc([N+](=O)[O-])cc1)C(Cl)Cl
- A [hydrogen acceptor]: CHEBI:13193; formula R, charge 0; SMILES *
- 2 x H2O [water]: CHEBI:15377; formula H2O, charge 0; SMILES O
Reaction SMILES (left to right): NC1=CC=C([C@@H](O)[C@@H](CO)NC(=O)C(Cl)Cl)C=C1.[H]*[H].O=O.O=O>>O=C(N[C@H](CO)[C@H](O)C1=CC=C([N+](=O)[O-])C=C1)C(Cl)Cl.*.[H]O[H].[H]O[H]
Status: approved, chemically balanced.

Enzymes curated in Swiss-Prot (1 proteins, 1 organisms):
- Streptomyces venezuelae (strain ATCC 10712 / CBS 650.69 / DSM 40230 / JCM 4526 / NBRC 13096 / PD 04745): cmlI (F2RB83; physiological direction left-to-right; experimental; PMID:24347692, PMID:25564306, PMID:27203126, PMID:28823151)

Literature: PMID:28823151, PMID:24347692, PMID:29552683, PMID:25564306

Enzyme classification: EC 1.14.99.67, alpha-N-dichloroacetyl-p-aminophenylserinol N-oxygenase
Cross-references: MetaCyc RXN-20205
Rhea entry RHEA:58884.
